terpenoid

SwissLipids class SLM:000782325.
Parent class: Isoprenoids
ChEBI: CHEBI:26873
Lipid structures in the class: 3